Pathway figure: General metabolic pathway for PEITC
Paper: Phenethyl Isothiocyanate: A comprehensive review of anti-cancer mechanisms. Parul Gupta, et al. Biochim Biophys Acta. ;1846(2):405-424. PMC4260992, Figure 2
Text mining of the figure suggests these Homo sapiens genes: TCF23
